Category: axl
Organism: Homo sapiens
Source: Surfaceome, functional category of intercellular communication
Parent category: receptor

Members (3):
- AXL, MERTK, TYRO3